Organism: Yersinia pseudotuberculosis serotype O:3 (strain YPIII)

Sub-pathway: CTP from UDP
Step 2 of 2: CTP synthase, gene pyrG (YPK_3447), UniProt B1JK10, EC 6.3.4.2
  UTP + L-glutamine + ATP + H2O = CTP + L-glutamate + ADP + phosphate + 2 H(+) [RHEA:26426]
  L-glutamine + H2O = L-glutamate + NH4(+) [RHEA:15889]
  UTP + NH4(+) + ATP = CTP + ADP + phosphate + 2 H(+) [RHEA:16597]
  Regulation: Allosterically activated by GTP, when glutamine is the substrate; GTP has no effect on the reaction when ammonia is the substrate. The allosteric effector GTP functions by stabilizing the protein conformation that binds the tetrahedral intermediate(s) formed during glutamine hydrolysis. Inhibited by the product CTP, via allosteric rather than competitive inhibition.
  Evidence for the pathway: by sequence model

Pathway: CTP biosynthesis via de novo pathway (pyrimidine metabolism) in Yersinia pseudotuberculosis serotype O:3 (strain YPIII).
